NEM-Tar: A Probabilistic Graphical Model for Cancer Regulatory Network Inference and Prioritization of Potential Therapeutic Targets From Multi-Omics Data
NEM-Tar: A Probabilistic Graphical Model for Cancer Regulatory Network Inference and Prioritization of Potential Therapeutic Targets From Multi-Omics Data. Yuchen Zhang, et al. Front Genet. 2021;12:608042. PMC8100334, F3

Illustration for the definition of Weighted Information Gain (WIG) using a toy example. (A) A toy network containing four S-genes with their corresponding E-gene attachment. Note that the hierarchies of S1 and S2 genes cannot be distinguished. (B) Posterior effect positions obtained after network inference; (C) Uniformly distributed effect positions before inference. Suppose that the attached E-genes to a S-gene are all signature genes related to a pathway of interest (e.g., EMT), it could be easily calculated that S4 has the highest causal impact on the particular downstream pathway, and S1 and S2 have the same impact. As an example, we illustrated the calculation of WIG(S3).
